A biochemical reaction

Equation
Geranyl diphosphate + 2-O,3-Dimethylflaviolin <=> Diphosphate + 6-Linalyl-2-O,3-dimethylflaviolin

Compounds
Diphosphate (C00013, H4P2O7)
Geranyl diphosphate (C00341, C10H20O7P2)
2-O,3-Dimethylflaviolin (C21001, C12H10O5)
6-Linalyl-2-O,3-dimethylflaviolin (C21002)

Substrate-product pairs
2-O,3-Dimethylflaviolin / 6-Linalyl-2-O,3-dimethylflaviolin (RC03346)

This reaction is geranyl-diphosphate:2-O-methyl-3-methylflaviolin geranyltransferase (6-linalyl-2-O,3-dimethylflaviolin-forming).
KEGG reaction R11086

Enzymes
6-linalyl-2-O,3-dimethylflaviolin synthase (EC 2.5.1.124)
